RHEA:52988: dehydrospermidine + [deoxyhypusine synthase]-L-lysine = [deoxyhypusine synthase]-N-(4-aminobutylidene)-L-lysine + propane-1,3-diamine

Left side:
- dehydrospermidine [N-[(E)-4-ammoniobutylidene]propane-1,3-diaminium]: CHEBI:58732; formula C7H20N3, charge 3; SMILES [NH3+]CCC/C=[NH+]/CCC[NH3+]
- [deoxyhypusine synthase]-L-lysine: GENERIC:13422; reactive part L-lysine residue (CHEBI:29969)
Right side:
- [deoxyhypusine synthase]-N-(4-aminobutylidene)-L-lysine: GENERIC:13423; reactive part N-(4-aminobutylidene)-L-lysine residue (CHEBI:136911)
- propane-1,3-diamine [trimethylenediaminium]: CHEBI:57484; formula C3H12N2, charge 2; SMILES [NH3+]CCC[NH3+]
Reaction SMILES (left to right): [NH3+]CCC/C=[NH+]/CCC[NH3+].*N[C@@H](CCCC[NH3+])C(*)=O>>*N[C@@H](CCCC[NH+]=CCCC[NH3+])C(*)=O.[NH3+]CCC[NH3+]
Status: approved, chemically balanced.
Cross-references: MetaCyc RXN-13415; KEGG R07479
Comment: RHEA:52988 part of RHEA:33299

Literature: PMID:9285092, PMID:10734052, PMID:7673224, PMID:2108161, PMID:10542236, PMID:9188485, PMID:7592594, PMID:10028184, PMID:10611289
